D-galacturonate aldose-ketose-isomerase
KEGG reaction R01983

## Equation
D-Galacturonate <=> D-Tagaturonate

## Compounds
D-Galacturonate (C00333, C6H10O7)
D-Tagaturonate (C00558, C6H10O7)

## Substrate-product pairs
D-Galacturonate / D-Tagaturonate (RC00376)

## Pathways
Pentose and glucuronate interconversions (map00040)
Metabolic pathways (map01100)
Microbial metabolism in diverse environments (map01120)

## Modules
Galacturonate degradation, bacteria, galacturonate => pyruvate + glyceraldehyde-3P (M00631)

## Enzymes
glucuronate isomerase (EC 5.3.1.12)

## Orthologs
glucuronate isomerase (uxaC, K01812): E. coli uxaC

## Cross-references
RHEA: 27705
